Asialoglycoprotein receptor 1 (gene ASGR1, UniProt P02706, HMDBP14350); also called ASGP-R 1, ASGPR 1, Hepatic lectin 1, HL-1, rHL-1

Organism: Rattus norvegicus
Specific function: Mediates the endocytosis of plasma glycoproteins to which the terminal sialic acid residue on their complex carbohydrate moieties has been removed. The receptor recognizes terminal galactose and N-acetylgalactosamine units. After ligand binding to the receptor, the resulting complex is internalized and transported to a sorting organelle, where receptor and ligand are disassociated. The receptor then returns to the cell membrane surface.
Domains: Lectin_C (PF00059)

Pathways
Thyroid hormone synthesis (map04918)

Gene Ontology
Biological process: cellular response to extracellular stimulus
Cellular component: integral to membrane
Molecular function: asialoglycoprotein receptor activity; carbohydrate binding; identical protein binding; metal ion binding

References
PMID 15489334, PMID 8943311, PMID 6095287, PMID 2995379, PMID 2945599